Equation: taxa-4(20),11-dien-5alpha-yl acetate + reduced [NADPH--hemoprotein reductase] + O2 = 5,20-epoxytaxa-11-en-4alpha-yl acetate + oxidized [NADPH--hemoprotein reductase] + H2O + H(+)
Left side:
- taxa-4(20),11-dien-5alpha-yl acetate [taxa-4(20),11-dien-5α-yl acetate]: CHEBI:30042; formula C22H34O2, charge 0; SMILES C=C1[C@@H](OC(C)=O)CC[C@@]2(C)CCC3=C(C)CC[C@@H](C[C@H]12)C3(C)C
- reduced [NADPH--hemoprotein reductase]: GENERIC:11964; reactive part FMNH2 (CHEBI:57618)
- O2 [dioxygen]: CHEBI:15379; formula O2, charge 0; SMILES O=O
Right side:
- 5,20-epoxytaxa-11-en-4alpha-yl acetate [5,20-epoxytaxa-11-en-4α-yl acetate]: CHEBI:233991; formula C22H34O3, charge 0; SMILES CC(=O)O[C@@]12CO[C@@H]1CC[C@@]1(C)CCC3=C(C)CC[C@@H](C[C@@H]12)C3(C)C
- oxidized [NADPH--hemoprotein reductase]: GENERIC:11965; reactive part FMN (CHEBI:58210)
- H2O [water]: CHEBI:15377; formula H2O, charge 0; SMILES O
- H(+) [hydron]: CHEBI:15378; formula H, charge 1; SMILES [H+]
Reaction SMILES (left to right): [H][C@]12CCC(C)=C(CC[C@]3(C)CC[C@H](OC(C)=O)C(=C)[C@@]3([H])C1)C2(C)C.CC1=C(C)C=C2C(=C1)NC1=C(NC(=O)NC1=O)N2C[C@H](O)[C@H](O)[C@H](O)COP(=O)([O-])[O-].O=O>>[H][C@]12CCC(C)=C(CC[C@]3(C)CC[C@H]4OC[C@@]4(OC(C)=O)[C@@]3([H])C1)C2(C)C.CC1=C(C)C=C2C(=C1)/N=C1/C(=O)[N-]C(=O)N=C1N2C[C@H](O)[C@H](O)[C@H](O)COP(=O)([O-])[O-].[H]O[H].[H+]
Status: preliminary, chemically balanced.

Enzymes curated in Swiss-Prot (1 proteins, 1 organisms):
- Taxus chinensis (Chinese yew) (Taxus wallichiana var. chinensis): TOT1 (A0AA38FCJ6; physiological direction left-to-right; experimental; PMID:38271490)

Literature: PMID:38271490

Enzyme classification: EC 1.14.14.191, taxane oxetanase 1
Cross-references: MetaCyc RXN-25067; KEGG R13493
Comment: Inferred from experimental evidence in RHEA:84847
Rhea entry RHEA:84799.
